# D-amino-acid dehydrogenase
KEGG ortholog K00285
Symbol: dadA
EC: 1.4.5.1

Reactions catalysed:
* D-Phenylalanine + H2O + Quinone <=> Phenylpyruvate + Ammonia + Hydroquinone (R01374)
* D-Amino acid + H2O + Quinone <=> 2-Oxo acid + Ammonia + Hydroquinone (R09493)

Pathways:
* Phenylalanine metabolism (map00360)
* D-Amino acid metabolism (map00470)
* Metabolic pathways (map01100)

Functional classification:
* Enzymes > 1. Oxidoreductases > 1.4  Acting on the CH-NH2 group of donors > 1.4.5  With a quinone or other compound as acceptor > 1.4.5.1  D-amino acid dehydrogenase (quinone)

Genes in model organisms:
* Escherichia coli K-12 MG1655: dadA
* Pseudomonas aeruginosa PAO1: PA5084, dadA

Cross-references:
* COG: COG0665
* GO: 0008718

References:
* Tanigawa M et al. D-Amino acid dehydrogenase from Helicobacter pylori NCTC 11637. Amino Acids 38:247-55 (2010) doi:10.1007/s00726-009-0240-0
* He W et al. Regulation and characterization of the dadRAX locus for D-amino acid catabolism in Pseudomonas aeruginosa PAO1. J Bacteriol 193:2107-15 (2011) doi:10.1128/JB.00036-11
* Han H et al. Overexpression of D-amino acid oxidase from Bradyrhizobium japonicum, enhances resistance to glyphosate in Arabidopsis thaliana. Plant Cell Rep 34:2043-51 (2015) doi:10.1007/s00299-015-1850-5
